Pathway figure: Exercise-induced mitochondrial signaling
Paper: Mitochondrial innate immune signaling in skeletal muscle adaptation to exercise. Jin Ma, et al. Trends Endocrinol Metab. 2026 Feb;37(2). PMC12353998, F2
Text mining of the figure suggests these Homo sapiens genes: FOXO3, CHCHD4, TRIAP1, CGAS, NLRP3
Text mining of the figure suggests these Mus musculus genes: Foxo3, Chchd4, Triap1, Cgas, Nlrp3

Caption: Exercise stimulates the release of DAMPs from the mitochondria such as ATP, ROS and mtDNA, which can activate mitochondrial biogenesis and modulate immune function. Schematized is the recent finding of exercise-induced downregulation of CHCHD4, leading to decreases in TRIAP1 and cardiolipin (CL) levels with resultant oligomerization of VDAC, pore formation and mtDNA release for activating the cGAS-STING pathway. This innate immune signaling via NF-κB promotes oxidative muscle fiber formation as part of the adaptation to exercise training. Created in BioRender. Ma, J. (2025) https://BioRender.com/q00y709
